Organism: Homo sapiens

Complexes listed under this subunit:
HT_DM_Cluster103: [this subunit], NDUFA9, LYAR, NDUFA12 [Compleat; PMID 22036573]

Subunit: NDUFS7